Data on one enzyme class from the literature (BRENDA)
Reaction: ATP + Glutarate + CoA = ADP + phosphate + glutaryl-CoA

Substrates and products:
- ATP + alpha,alpha-dimethylglutarate + CoA -> ADP + phosphate + alpha,alpha-dimethylglutaryl-CoA (no activity); Pigeon [Menon 1960]
- ATP + alpha,alpha-dimethylglutarate + CoA -> ADP + phosphate + alpha,alpha-dimethylglutaryl-CoA (slightly reactive, about 30% of the activity with glutarate); Canis lupus familiaris [Menon 1960]
- ATP + alpha-methylglutarate + CoA -> ADP + phosphate + alpha-methylglutaryl-CoA (no activity); Pigeon [Menon 1960]
- ATP + alpha-methylglutarate + CoA -> ADP + phosphate + alpha-methylglutaryl-CoA (slightly reactive, about 30% of the activity with glutarate); Canis lupus familiaris [Menon 1960]
- ATP + beta,beta-dimethylglutarate + CoA -> ADP + phosphate + beta,beta-dimethylglutaryl-CoA (no activity); Pigeon [Menon 1960]
- ATP + beta,beta-dimethylglutarate + CoA -> ADP + phosphate + beta,beta-dimethylglutaryl-CoA (slightly reactive, about 30% of the activity with glutarate); Canis lupus familiaris [Menon 1960]
- ATP + beta-methylglutarate + CoA -> ADP + phosphate + beta-methylglutaryl-CoA (no activity); Pigeon [Menon 1960]
- ATP + beta-methylglutarate + CoA -> ADP + phosphate + beta-methylglutaryl-CoA (slightly reactive, about 30% of the activity with glutarate); Canis lupus familiaris [Menon 1960]
- ATP + glutaconate + CoA -> ADP + phosphate + glutaconyl-CoA; Rattus norvegicus, Pigeon, Canis lupus familiaris [Menon 1960]
- ATP + glutarate + CoA -> ADP + phosphate + glutaryl-CoA; Rattus norvegicus, Pigeon, Canis lupus familiaris [Menon 1960]
- GTP + glutarate + CoA -> GDP + phosphate + glutaryl-CoA; Pigeon [Menon 1960]
- ITP + glutarate + CoA -> IDP + phosphate + glutaryl-CoA; Pigeon [Menon 1960]

Source tissue:
- heart; Canis lupus familiaris [Menon 1960]
- liver; Rattus norvegicus, Pigeon [Menon 1960]
- muscle; Canis lupus familiaris [Menon 1960]

Storage:
- -18°C, inactivated after several days; Canis lupus familiaris [Menon 1960]

Enzyme: EC 6.2.1.6: glutarate-CoA ligase.
Class: Ligases > Forming carbon-sulfur bonds > Acid-thiol ligases
Synonyms: Glutaryl coenzyme A synthetase, Synthetase, glutaryl coenzyme A
KEGG pathways: Fatty acid degradation; Lysine degradation
Protein:
- Canis lupus familiaris, Pigeon, Rattus norvegicus [Menon 1960]

References:
[Menon 1960] Menon, G.K.K.; Friedman, D.L.; Stern, J.R. Enzymic synthesis of glutaryl-coenzyme A (1960), Biochim. Biophys. Acta, 44, 375-377.